RHEA:56804: 2 cob(II)yrinate a,c diamide-[corrinoid adenosyltransferase] + reduced [electron-transfer flavoprotein] = 2 cob(I)yrinate a,c diamide-[corrinoid adenosyltransferase] + oxidized [electron-transfer flavoprotein] + 3 H(+)

Left side:
- 2 x cob(II)yrinate a,c diamide-[corrinoid adenosyltransferase]: GENERIC:14745; reactive part cob(II)yrinate a,c diamide (CHEBI:58537); reactive part an L-alpha amino acid residue (CHEBI:83228)
- reduced [electron-transfer flavoprotein]: GENERIC:10686; reactive part FADH2 (CHEBI:58307)
Right side:
- 2 x cob(I)yrinate a,c diamide-[corrinoid adenosyltransferase]: GENERIC:14746; reactive part cob(I)yrinate a,c diamide (CHEBI:58575); reactive part an L-alpha amino acid residue (CHEBI:83228)
- oxidized [electron-transfer flavoprotein]: GENERIC:10685; reactive part FAD (CHEBI:57692)
- 3 x H(+) [hydron]: CHEBI:15378; formula H, charge 1; SMILES [H+]
Reaction SMILES (left to right): C/C1=C2/N3[C@H]([C@H](CC(=O)[O-])[C@@]2(C)CCC(=O)[O-])[C@]2(C)/[N+]4=C(C(/C)=C5\[N+]6=C(/C=C7\[N+](=C1[C@@H](CCC(=O)[O-])C7(C)C)[Co-2]364)[C@@H](CCC(=O)[O-])[C@]5(C)CC(N)=O)\[C@@H](CCC(=O)[O-])[C@]2(C)CC(N)=O.*N[C@@H](*)C(*)=O.C/C1=C2/N3[C@H]([C@H](CC(=O)[O-])[C@@]2(C)CCC(=O)[O-])[C@]2(C)/[N+]4=C(C(/C)=C5\[N+]6=C(/C=C7\[N+](=C1[C@@H](CCC(=O)[O-])C7(C)C)[Co-2]364)[C@@H](CCC(=O)[O-])[C@]5(C)CC(N)=O)\[C@@H](CCC(=O)[O-])[C@]2(C)CC(N)=O.*N[C@@H](*)C(*)=O.CC1=CC2=C(C=C1C)N(C[C@H](O)[C@H](O)[C@H](O)COP(=O)([O-])OP(=O)([O-])OC[C@H]1O[C@@H](N3C=NC4=C3N=CN=C4N)[C@H](O)[C@@H]1O)C1=C(N2)C(=O)NC(=O)N1>>C/C1=C2/N3[C@H]([C@H](CC(=O)[O-])[C@@]2(C)CCC(=O)[O-])[C@]2(C)/[N+]4=C(C(/C)=C5\[N+]6=C(/C=C7\[N+](=C1[C@@H](CCC(=O)[O-])C7(C)C)[Co-3]364)[C@@H](CCC(=O)[O-])[C@]5(C)CC(N)=O)\[C@@H](CCC(=O)[O-])[C@]2(C)CC(N)=O.*N[C@@H](*)C(*)=O.C/C1=C2/N3[C@H]([C@H](CC(=O)[O-])[C@@]2(C)CCC(=O)[O-])[C@]2(C)/[N+]4=C(C(/C)=C5\[N+]6=C(/C=C7\[N+](=C1[C@@H](CCC(=O)[O-])C7(C)C)[Co-3]364)[C@@H](CCC(=O)[O-])[C@]5(C)CC(N)=O)\[C@@H](CCC(=O)[O-])[C@]2(C)CC(N)=O.*N[C@@H](*)C(*)=O.CC1=CC2=C(C=C1C)N(C[C@H](O)[C@H](O)[C@H](O)COP(=O)([O-])OP(=O)([O-])OC[C@H]1O[C@@H](N3C=NC4=C3N=CN=C4N)[C@H](O)[C@@H]1O)C1=NC(=O)[N-]C(=O)C1=N2.[H+].[H+].[H+]
Status: approved, chemically balanced.
Cross-references: MetaCyc R343-RXN
Comment: This reaction can occur spontaneously. RHEA:56804 part of RHEA:11528
General form of 1 reaction(s):
- 2 cob(I)yrinate a,c diamide + FMN + 3 H(+) = 2 cob(II)yrinate a,c diamide + FMNH2 (RHEA:24300)

Literature: PMID:5946606, PMID:19236001, PMID:19933577, PMID:11148030, PMID:7860601, PMID:10894741, PMID:11408479
